RHEA:40919: 1-hexadecanoyl-2-(9Z-octadecenoyl)-sn-glycero-3-phospho-(1'-sn-glycerol) + H2O = 1-hexadecanoyl-sn-glycero-3-phospho-(1'-sn-glycerol) + (9Z)-octadecenoate + H(+)

Left side:
- 1-hexadecanoyl-2-(9Z-octadecenoyl)-sn-glycero-3-phospho-(1'-sn-glycerol) [1-palmitoyl-2-oleoyl-sn-glycero-3-phospho-(1'-sn-glycerol)(1−)]: CHEBI:72841; formula C40H76O10P, charge -1; SMILES CCCCCCCC/C=C\CCCCCCCC(=O)O[C@H](COC(=O)CCCCCCCCCCCCCCC)COP(=O)([O-])OC[C@@H](O)CO
- H2O [water]: CHEBI:15377; formula H2O, charge 0; SMILES O
Right side:
- 1-hexadecanoyl-sn-glycero-3-phospho-(1'-sn-glycerol) [1-hexadecanoyl-sn-glycero-3-phospho-(1'-sn-glycerol)(1−)]: CHEBI:75158; formula C22H44O9P, charge -1; SMILES CCCCCCCCCCCCCCCC(=O)OC[C@@H](O)COP(=O)([O-])OC[C@@H](O)CO
- (9Z)-octadecenoate [oleate]: CHEBI:30823; formula C18H33O2, charge -1; SMILES CCCCCCCC/C=C\CCCCCCCC(=O)[O-]
- H(+) [hydron]: CHEBI:15378; formula H, charge 1; SMILES [H+]
Reaction SMILES (left to right): CCCCCCCC/C=C\CCCCCCCC(=O)O[C@H](COC(=O)CCCCCCCCCCCCCCC)COP(=O)([O-])OC[C@@H](O)CO.[H]O[H]>>CCCCCCCCCCCCCCCC(=O)OC[C@@H](O)COP(=O)([O-])OC[C@@H](O)CO.CCCCCCCC/C=C\CCCCCCCC(=O)[O-].[H+]
Status: approved, chemically balanced.
Specific form of: a 1,2-diacyl-sn-glycero-3-phospho-(1'-sn-glycerol) + H2O = 1-acyl-sn-glycero-3-phospho-(1'-sn-glycerol) + a fatty acid + H(+) (RHEA:44416)

Enzymes curated in Swiss-Prot (37 proteins, 13 organisms):
- Homo sapiens (Human): ABHD16A, Phosphatidylserine lipase ABHD16A (O95870; by similarity); PLA2G1B, Phospholipase A2 (P04054; physiological direction left-to-right; experimental; PMID:1420353); PLA2G2A, Phospholipase A2, membrane associated (P14555; physiological direction left-to-right; experimental; PMID:10455175); PLB1, Phospholipase B1, membrane-associated (Q6P1J6; physiological direction left-to-right; by similarity); PLA2G15, Lysosomal phospholipase A and acyltransferase (Q8NCC3; physiological direction left-to-right; experimental; PMID:36823305); PLA2G2F, Group IIF secretory phospholipase A2 (Q9BZM2; physiological direction left-to-right; experimental; PMID:11112443); PLA2G2D, Group IID secretory phospholipase A2 (Q9UNK4; physiological direction left-to-right; experimental; PMID:10455175)
- Mus musculus (Mouse): Pla2g2a, Phospholipase A2, membrane associated (P31482; physiological direction left-to-right; by similarity); Plb1, Phospholipase B1, membrane-associated (Q3TTY0; physiological direction left-to-right; by similarity); Pla2g15, Lysosomal phospholipase A and acyltransferase (Q8VEB4; physiological direction left-to-right; by similarity); Pla2g2f, Group IIF secretory phospholipase A2 (Q9QZT4; physiological direction left-to-right; by similarity); Pla2g2d, Group IID secretory phospholipase A2 (Q9WVF6; physiological direction left-to-right; by similarity); Pla2g1b, Phospholipase A2 (Q9Z0Y2; physiological direction left-to-right; by similarity); Abhd16a, Phosphatidylserine lipase ABHD16A (Q9Z1Q2; physiological direction left-to-right; experimental; PMID:25580854)
- Rattus norvegicus (Rat): Plb1, Phospholipase B1, membrane-associated (O54728; physiological direction left-to-right; experimental; PMID:9442064); Pla2g1b, Phospholipase A2 (P04055; physiological direction left-to-right; experimental; PMID:1420353); Pla2g2a, Phospholipase A2, membrane associated (P14423; physiological direction left-to-right; by similarity); Pla2g15, Lysosomal phospholipase A and acyltransferase (Q675A5; physiological direction left-to-right; by similarity); Abhd16a, Phosphatidylserine lipase ABHD16A (Q6MG55; by similarity)
- Bos taurus (Bovine): PLA2G1B, Phospholipase A2 (P00593; physiological direction left-to-right; by similarity); ABHD16A, Phosphatidylserine lipase ABHD16A (Q1JPD2; by similarity); PLA2G2A, Phospholipase A2, membrane associated (Q56JZ2; physiological direction left-to-right; by similarity); PLA2G15, Lysosomal phospholipase A and acyltransferase (Q8WMP9; physiological direction left-to-right; by similarity)
- Canis lupus familiaris (Dog) (Canis familiaris): PLA2G1B, Phospholipase A2 (P06596; physiological direction left-to-right; by similarity); PLA2G15, Lysosomal phospholipase A and acyltransferase (Q6XPZ3; physiological direction left-to-right; by similarity)
- Cavia porcellus (Guinea pig): PLB1, Phospholipase B1, membrane-associated (O70320; physiological direction left-to-right; by similarity); PLA2G1B, Phospholipase A2 (P43434; physiological direction left-to-right; by similarity); PLA2G2A, Phospholipase A2, membrane associated (P47711; physiological direction left-to-right; by similarity)
- Equus caballus (Horse): PLA2G1B, Phospholipase A2 (P00594; physiological direction left-to-right; by similarity)
- Macaca fascicularis (Crab-eating macaque) (Cynomolgus monkey): ABHD16A, Phosphatidylserine lipase ABHD16A (Q4R8P0; by similarity)
- Monodelphis domestica (Gray short-tailed opossum): PLB1, Phospholipase B1, membrane-associated (Q06HQ7; physiological direction left-to-right; by similarity)
- Oryctolagus cuniculus (Rabbit): PLA2G2A, Phospholipase A2, membrane associated (P14422; physiological direction left-to-right; by similarity); PLB1, Phospholipase B1, membrane-associated (Q05017; physiological direction left-to-right; by similarity); PLA2G1B, Phospholipase A2 (Q7M334; physiological direction left-to-right; by similarity)
- Ovis aries (Sheep): PLA2G1B, Phospholipase A2 (P14419; physiological direction left-to-right; by similarity)
- Pongo abelii (Sumatran orangutan) (Pongo pygmaeus abelii): ABHD16A, Phosphatidylserine lipase ABHD16A (Q5R6S0; by similarity)
- Sus scrofa (Pig): PLA2G1B, Phospholipase A2, major isoenzyme (P00592; physiological direction left-to-right; by similarity)

Literature: PMID:11112443, PMID:1420353, PMID:36823305, PMID:9442064, PMID:25580854, PMID:10455175
